SynGO synapse annotation of Src
Organism: Rattus norvegicus
Type: Gene Ontology causal activity model
Rationale: Fig. 1. SRC protein tyrosine kinase is enriched in the PSD fraction. Literal: "The subcellular distribution of Src has been previously determined (Huang et al., 2001) and thus Src was used as a positive control in these experiments. The pattern of relative abundance of Lck and Lyn in the various subcellular fractions, as compared with the starting homogenate (H), was similar to that of Src (Fig. 1A). In contrast, the pattern of relative abundance of Yes was distinct from that of Src (Fig. 1A) but similar to that of Fyn (not illustrated)." Fig. 2, using synaptosomal preparation SRC co-immunoprecipitate with PSD-95. Literal: PSD-95 was immunoprecipitated using a monoclonal anti-PSD-95 antibody and we found a doublet corresponding to PSD-95 in the starting material and immunoprecipitates (Fig. 2). We also found that the immunoprecipitates contained the NR2A subunit of the NMDA receptor (NMDAR2A) indicating that the conditions were appropriate for detecting co-immunoprecipitation of proteins associated with PSD-95. Using these conditions, we found that Lyn, Src, and Yes, but not Lck, were co-immunoprecipitated with PSD-95 (Fig. 2)." Fig. 4. SRC binds directly to PSD-95 in a GST-pulldown experiment. Literal: "To determine whether PSD-95 may interact directly with Lyn, Src, or Yes PTKs, we performed in vitro binding experiments with purified recombinant Lyn, Src, and Yes proteins, and GST fusion proteins containing regions of PSD-95. As illustrated in Fig. 4A, these regions were the N-terminal half of PSD-95 including the three PDZ domains (GST-PDZ123), the SH3 domain (GST-SH3), and the guanylate kinase homology domain (GST-GK). We found that GST-PDZ123 pulled down Lyn, Src, or Yes in vitro. Likewise GST-SH3 pulled down each of the three Src family kinases (Fig. 4B). ... From these findings, we concluded that Lyn, Src, and Yes may interact directly with PSD-95 via the PDZ123 or SH3 regions but not the GK region.". Experimental description: Rat brains are used for the biochemical fractionation experiments. Literal from M&M: "2.1. Tissue preparation Subcellular fractionation was performed using methods modified from Huttner et al. (1983) and Lin et al. (1998). Briefly, adult male rat forebrain Dounce homogenate (H) was centrifuged at 1000g to remove nuclei and other large debris (pelleted in P1)."

Annotated activities:
1. activity of Src [cell fractionation, cell-based assay, direct assay, immunodetection assay, qualitative western immunoblotting: PMID 14529711]
   occurs in: postsynaptic specialization, intracellular component (part of glutamatergic synapse (part of brain)) [PMID 14529711]

Gene products: Src